Treatment of Castration-Resistant Prostate Cancer (SBML model, repository sybila/bn-ck-analysis)

Publication: PMID 28361666

Background: Prostate cancer is one of the most prevalent cancers in males in the United States and amongst the leading causes of cancer related deaths. A particularly virulent form of this disease is castration-resistant prostate cancer (CRPC), where patients no longer respond to medical or surgical castration. CRPC is a complex, multifaceted and heterogeneous malady with limited standard treatment options.Results: The growth and progression of prostate cancer is a complicated process that involves multiple pathways. The signaling network comprising the integral constituents of the signature pathways involved in the development and progression of prostate cancer is modeled as a combinatorial circuit. The failures in the gene regulatory network that lead to cancer are abstracted as faults in the equivalent circuit and the Boolean circuit model is then used to design therapies tailored to counteract the effect of each molecular abnormality and to propose potentially efficacious combinatorial therapy regimens. Furthermore, stochastic computational modeling is utilized to identify potentially vulnerable components in the network that may serve as viable candidates for drug development. Conclusion: The results presented herein can aid in the design of scientifically well-grounded targeted therapies that can be employed for the treatment of prostate cancer patients.

Compartments: extracellular; cytosol

Species
- IGF: symbol S_1; in extracellular; fixed. Insulin-like growth factor Uniprot ID: P05019 Gene: IGF1 Gene ID: 3479
- Cixutumumab: symbol S_5; in extracellular; fixed. Cixutumumab is a known IGFR1 inhibitor.
- AZD6244: symbol S_6; in extracellular; fixed. This is a drug that is an inhibitor of MEK1.
- NKX3.1: symbol S_8; in extracellular; fixed. Prostate homeobox gene Uniprot ID: Q99801 Gene: NKX3-1 Gene ID: 4824
- PTEN: symbol S_9; in extracellular; fixed. Phosphatase and tensin homolog Uniprot ID: P60484 Gene Name: PTEN Gene ID: 5728
- Lapatinib: symbol S_15; in extracellular; fixed. Lapatinib is a known inhibitor of ERBB2 adn EGFR. However, cancer cells have been know to acquire resistance to it.
- HBEGF: symbol S_19; in extracellular; fixed. Heparin binding EGF-like growth factor Uniprot ID: Q99075 Gene Name: HBEGF Gene ID: 1839
- NRG1: symbol S_21; in extracellular; fixed. Neuregulin 1 Uniprot ID: Q02297 Gene: NRG1 Gene ID: 3084
- Enzalutamide: symbol S_25; in extracellular; fixed. Enzalutamide is a drug that target/inhibit the androgen receptor.
- Temsirolimus: symbol S_27; in extracellular; fixed. Temsirolimus is a known inhibitor of mTOR.
- EGF: symbol S_28; in extracellular; fixed. Epidermal Growth Factor Uniprot ID: P01133 Gene Name: EGF Gene ID: 1950
- AZD5363: symbol S_32; in extracellular; fixed. Pyrrolopyrimidine derivative and ATP-competitive inhibitor of all AKT kinases.
- Androgens: symbol S_36; in extracellular; fixed. This node referes to sex hormones that are responsible for male traits. Testosterone is the most important one.
- BKM120: symbol S_38; in extracellular; fixed. BKM120 also known as buparlisib is a known inhibitor of PIK3CA.
- mTOR: symbol S_2; in cytosol; initial 0; levels 0-1. Mammalian Target of Rapamycin Uniprot ID: P42345 Gene Name: MTOR Gene ID: 2475
- p21: symbol S_3; in cytosol; initial 0; levels 0-1. Cyclin-dependent kinase inhibitor 1A Gene Name: CDKN1A Uniprot ID: P38936 Gene ID: 1026
- TMPRSS2: symbol S_4; in cytosol; initial 0; levels 0-1. Transmembrane protease serine 2 Uniprot ID: O15393 Gene: TMPRSS2 Gene ID: 7113
- RP6SKB1: symbol S_7; in cytosol; initial 0; levels 0-1. Ribosomal protein S6 kinase beta-1 Gene Name: RPS6KB1 Uniprot ID: P23443 Gene ID: 6198
- AKT: symbol S_10; in cytosol; initial 0; levels 0-1. Protein Kinase B Gene Name: AKT1 Uniprot ID: P31749 Gene ID: 207
- IRS1: symbol S_11; in cytosol; initial 0; levels 0-1. Insulin Receptor Substrate Uniprot ID: P35568 Gene Name: IRS1 Gene ID: 3667
- EGFR/ERBB2: symbol S_12; in cytosol; initial 0; levels 0-1. Epidermal growth factor receptor / homologous receptor (HER2/neu) Gene: EGFR/ERBB2 UniProt ID: P00533/P04626 Gene ID: 1956/2064
- SP1: symbol S_13; in cytosol; initial 0; levels 0-1. Specificity protein 1 Gene: SP1 UniProt ID: P08047 Gene ID: 6667
- ERK1/2: symbol S_14; in cytosol; initial 0; levels 0-1. Extracellular adjusting protein kinase1 and 2 Uniprot ID: P27361 /P28482 Gene Name: MAPK3/MAPK1 Gene ID: 5595/5594
- PDPK1: symbol S_16; in cytosol; initial 0; levels 0-1. 3-Phosphoinositide dependent protein kinase-1 Uniprot ID: O15530 Gene Name: PDPK1 Gene ID: 5170
- BAD: symbol S_17; in cytosol; initial 0; levels 0-1. BCL2-associated agonist of cell death Gene Name: BAD Uniprot ID: Q92934 Gene ID: 572
- AR/HSP: symbol S_18; in cytosol; initial 0; levels 0-1. Androgen Receptor/ Heat Shock Protein
- EFGR: symbol S_20; in cytosol; initial 0; levels 0-1. Epidermal growth factor receptor (equivalent to EGFR). Gene: EGFR UniProt ID: P00533 Gene ID: 1956
- TSC 1/2: symbol S_22; in cytosol; initial 0; levels 0-1. Tuberous sclerosis complex heterodimer Uniprot ID: Q92574/P49815 Gene Name: TSC1/TSC2 Gene ID: 7248/7249
- PIK3CA: symbol S_23; in cytosol; initial 0; levels 0-1. Lipid Kinase Uniprot ID: P42336 Gene Name: PIK3CA Gene ID: 5290
- CDK2-Cyclin E: symbol S_24; in cytosol; initial 0; levels 0-1. Cyclin Dependent kinase 2 - Cyclin E complex Gene: CDK2/CCNE1 UniProt ID: P24941/P24864 Gene ID: 1017/898
- ERBB2/3: symbol S_26; in cytosol; initial 0; levels 0-1. Receptor Tyrosine Kinases erbB-2/ erbB-3 Uniprot ID: P04626/P21860 Gene Name: ERBB2/ERBB3 Gene ID: 2064/2065
- SRF - ELK1: symbol S_29; in cytosol; initial 0; levels 0-1. Uniprot ID: P11831/P19419 Serum Response Factor - cofactor (ELK1) Gene: SRF/ELK1 Gene ID: 6722/2002
- GRB2/SOS: symbol S_30; in cytosol; initial 0; levels 0-1. growth factor receptor bound protein-2 bound to SOS Gene: GRB2/SOS1 UniProt ID: P62993/Q07889 Gene ID: 2885/6654
- RHEB: symbol S_31; in cytosol; initial 0; levels 0-1. Monomeric ras homolog Uniprot ID: Q15382 Gene Name: RHEB Gene ID: 6009
- PIP3: symbol S_33; in cytosol; initial 0; levels 0-1. Phosphoinositide-3,4,5-trisphosphate
- Raf: symbol S_34; in cytosol; initial 0; levels 0-1. Proto-oncogene c-RAF Gene Name: RAF1 Uniprot ID: P04049 Gene ID: 5894
- BCL2: symbol S_35; in cytosol; initial 0; levels 0-1. B-cell lymphoma 2 Gene Name: BCL2 Uniprot ID: P10415 Gene ID: 596
- AR/AR: symbol S_37; in cytosol; initial 0; levels 0-1. Androgen Receptor Dimer
- IGFR1A/B: symbol S_39; in cytosol; initial 0; levels 0-1. Insulin-like growth factor-1 receptors A and B
- PSA: symbol S_40; in cytosol; initial 0; levels 0-1. Prostate specific antigen Uniprot ID: P07288 Gene: KLK3 Gene ID: 354
- Ras: symbol S_41; in cytosol; initial 0; levels 0-1. small G-protein Uniprot ID: P01112 Gene ID: 3265 Gene Name: RAS
- MEK1: symbol S_42; in cytosol; initial 0; levels 0-1. Mitogen - Activated Protein Kinase Kinase 1 Gene Name: MAP2K1 Uniprot ID: Q02750 Gene ID: 5064

Logical rules
- mTOR: level 1 if S_31 = 1; otherwise 0
   inputs: RHEB (activates)
   RHEB is a positive regulator of mTOR.
- p21: level 1 if not (S_10 = 1); otherwise 0
   inputs: AKT (inhibits)
   AKT is a negative regulator of p21.
- TMPRSS2: level 1 if S_37 = 1 and not (S_25 = 1); otherwise 0
   inputs: Enzalutamide (inhibits), AR/AR (activates)
   AR/AR is a positive regulator of TMPRSS2. Enzalutamide is an androgen receptor signaling inhibitor.
- RP6SKB1: level 1 if S_14 = 1 or S_16 = 1 or S_2 = 1 and not (S_27 = 1); otherwise 0
   inputs: ERK1/2 (activates), PDPK1 (activates), mTOR (activates), Temsirolimus (inhibits)
   ERK1/2, mTOR, and PDPK1 are positive regulators of RP6SKB1. Temsirolimus is a mTOR inhibitor.
- AKT: level 1 if S_16 = 1 or S_8 = 1 and not (S_16 = 1) and not (S_9 = 1) or S_9 = 1 and not (S_16 = 1) and not (S_8 = 1) or not (S_16 = 1 or S_9 = 1 or S_8 = 1); otherwise 0
   inputs: PDPK1 (dual effect), PTEN (dual effect), NKX3.1 (dual effect)
   NKX3 and PTEN are negative regulators of AKT. PDPK1 is a positive regulator of AKT. PTEN and NKX3.1 are listed as positive regulators in order to match the Boolean logic AKT= (NOT NKX3.1) OR (NOT PTEN) OR (PDPK1). Setting PTEN and NKX3.1 as positive regualtors with the condition that the other two nodes are inactive enables an equivalent activity to the equation stated in the paper.
- IRS1: level 1 if S_39 = 1 and not (S_5 = 1); otherwise 0
   inputs: IGFR1A/B (activates), Cixutumumab (inhibits)
   IGFR1A/B activates IRS1. Cixutumumab inhibits IRS1 activation.
- EGFR/ERBB2: level 1 if S_28 = 1; otherwise 0
   inputs: EGF (activates)
   EGF activates EGFR/ERBB2
- SP1: level 1 if S_14 = 1; otherwise 0
   inputs: ERK1/2 (activates)
   ERK1/2 is a positive regulator of SP1.
- ERK1/2: level 1 if S_42 = 1 and not (S_6 = 1); otherwise 0
   inputs: MEK1 (activates), AZD6244 (inhibits)
   MEK1 is a positive regulator if ERK1/2. AZD6244 s an inhibitor of MAPK/ERK kinase 1/2.
- PDPK1: level 1 if S_33 = 1; otherwise 0
   inputs: PIP3 (activates)
   PDPK1 activates PIP3.
- BAD: level 1 if not (S_7 = 1 or S_10 = 1); otherwise 0
   inputs: AKT (inhibits), RP6SKB1 (inhibits)
   AKT and RP6SKB1 are negative regulators of BAD.
- AR/HSP: level 1 if S_36 = 1; otherwise 0
   inputs: Androgens (activates)
- EFGR: level 1 if S_28 = 1 or S_19 = 1; otherwise 0
   inputs: EGF (activates), HBEGF (activates)
   EGF and HBEGR are positive regulators of EFGR.
- TSC 1/2: level 1 if not (S_10 = 1 and not (S_32 = 1)); otherwise 0
   inputs: AKT (inhibits), AZD5363 (inhibits)
   AKT is a negative regulator of TSC 1/2. AZD5363 is an AKT inhibitor.
- PIK3CA: level 1 if S_11 = 1 or S_41 = 1 or S_26 = 1; otherwise 0
   inputs: ERBB2/3 (activates), Ras (activates), IRS1 (activates)
   ERBB2/3, IRS1, and Ras are positive regulators of PIK3CA.
- CDK2-Cyclin E: level 1 if not (S_3 = 1); otherwise 0
   inputs: p21 (inhibits)
   p21 is a negative regulator of CDK2-CyclinE.
- ERBB2/3: level 1 if S_21 = 1; otherwise 0
   inputs: NRG1 (activates)
   NRG1 activates ERBB2/3.
- SRF - ELK1: level 1 if S_14 = 1 and S_7 = 1; otherwise 0
   inputs: ERK1/2 (activates), RP6SKB1 (activates)
   ERK1/2 with RP6SKB1 activates SRF-ELK1.
- GRB2/SOS: level 1 if S_12 = 1 and not (S_15 = 1) or S_39 = 1 or S_20 = 1 and not (S_15 = 1) or S_26 = 1 and not (S_15 = 1); otherwise 0
   inputs: EFGR (activates), ERBB2/3 (activates), Lapatinib (inhibits), IGFR1A/B (activates), EGFR/ERBB2 (activates)
   EFGR, EGFR/ERBB2, ERBB2/3, and IGFR1A/B are positive regulators of GRB2/SOS. Lapatinib inhibits EGFR/ErbB2 signaling.
- RHEB: level 1 if not (S_22 = 1); otherwise 0
   inputs: TSC 1/2 (inhibits)
   TSC 1/2 is a negative regulator of RHEB.
- PIP3: level 1 if S_23 = 1 and not (S_9 = 1); otherwise 0
   inputs: PIK3CA (activates), PTEN (inhibits)
   PIK3KA activates PIP3. PTEN inhibits PIP3.
- Raf: level 1 if S_23 = 1 and not (S_38 = 1) or S_41 = 1; otherwise 0
   inputs: PIK3CA (activates), Ras (activates), BKM120 (inhibits)
   Ras and PIK3CA are positive regulators of Raf. BKM120 is a PI3K inhibitor.
- BCL2: level 1 if not (S_17 = 1); otherwise 0
   inputs: BAD (inhibits)
   BAD is a negative regulator for BCL2.
- AR/AR: level 1 if S_10 = 1 or S_18 = 1; otherwise 0
   inputs: AKT (activates), AR/HSP (activates)
   AKT and AR/HSP are positive regulators of AR/AR.
- IGFR1A/B: level 1 if S_1 = 1; otherwise 0
   inputs: IGF (activates)
   IGF activates IGFR1A/B.
- PSA: level 1 if S_37 = 1 and not (S_25 = 1); otherwise 0
   inputs: Enzalutamide (inhibits), AR/AR (activates)
   AR/AR is a positive regulator of PSA. Enzalutamide is an androgen receptor signaling inhibitor.
- Ras: level 1 if S_30 = 1; otherwise 0
   inputs: GRB2/SOS (activates)
   GRB2/SOS is a positive regulator of Ras.
- MEK1: level 1 if S_34 = 1; otherwise 0
   inputs: Raf (activates)
   Raf activates MEK1.